Oleate Biosynthesis

ModelSEED biochemistry holds 23 reactions in this class.

Broader classes: Unsaturated Fatty Acid Biosynthesis; Fatty Acid Biosynthesis; Fatty Acid and Lipid Biosynthesis

Pathways whose reactions all fall in this class (4):
- oleate biosynthesis I (plants) (4 reactions)
- oleate biosynthesis II (animals and fungi) (2 reactions)
- oleate biosynthesis III (cyanobacteria) (3 reactions)
- oleate biosynthesis IV (anaerobic) (14 reactions)